Pentose and glucuronate interconversion in Thermotoga sp. (strain RQ2)

Class: Carbohydrate metabolism

Member: Uronate isomerase, gene uxaC (TRQ2_0883), UniProt B1LA87, EC 5.3.1.12
  D-glucuronate = D-fructuronate [RHEA:13049]
  aldehydo-D-galacturonate = keto-D-tagaturonate [RHEA:27702]
  Evidence for the pathway: by sequence model
Member: Mannonate dehydratase, gene uxuA (TRQ2_0878), UniProt B1LA82, EC 4.2.1.8
  D-mannonate = 2-dehydro-3-deoxy-D-gluconate + H2O [RHEA:20097]
  Cofactors: Fe(2+), Mn(2+)
  Function: Catalyzes the dehydration of D-mannonate.
  Evidence for the pathway: by sequence model
